neurogenin 3
KEGG ortholog K08028
Symbol: NEUROG3

[Pathways]
Maturity onset diabetes of the young (map04950)

[Diseases]
Congenital diarrhea (H01174)

[Functional classification]
KEGG Orthology (KO) > Brite Hierarchies > Protein families: genetic information processing > Transcription factors
Transcription factors > Eukaryotic type > Basic helix-loop-helix (bHLH) > Tal/Twist/Atonal/Hen, Atonal

[Genes in model organisms]
Homo sapiens (human): NEUROG3
Mus musculus (house mouse): Neurog3
Rattus norvegicus (rat): Neurog3
Danio rerio (zebrafish): neurog3

[References]
Gradwohl G et al. neurogenin3 is required for the development of the four endocrine cell lineages of the pancreas. Proc Natl Acad Sci U S A 97:1607-11 (2000) doi:10.1073/pnas.97.4.1607
